Reaction: a reduced two electron carrier (MNXM36) + a 3-oxo-Delta(4)-steroid (MNXM735199) = a 3-oxo-5alpha-steroid (MNXM725950) + Acceptor (MNXM8975)
Not balanced or not checked.
Compounds:
- a reduced two electron carrier (MNXM36; metacycM:Donor-H2), H4*, charge 0, SMILES [H][*]([H])([H])[H]
- a 3-oxo-Delta(4)-steroid (MNXM735199; chebi:47909), C19H27O*, charge 0, SMILES [*]C1CCC2C3CCC4=CC(=O)CCC4(C)C3CCC12C
- a 3-oxo-5alpha-steroid (MNXM725950; chebi:13601), C19H29O*, charge 0, SMILES [*]C1CCC2C3CC[C@H]4CC(=O)CCC4(C)C3CCC12C
- Acceptor (MNXM8975; keggC:C00028)

The same reaction in each source database:
- MetaCyc: a 3-oxo-5alpha-steroid + an oxidized electron carrier => a 3-oxo-Delta4-steroid + a reduced two electron carrier
- ModelSEED: 3-Oxo-5-Alpha-Steroids + Acceptor = 3-Oxo-Delta-4-Steroids + Donor-H2

Names: 3-oxo-5alpha-steroid 4-dehydrogenase; 1.3.99.5-RXN.c; 3-keto-delta4-steroid-5alpha-reductase; 3-oxo-5alpha-steroid delta4-dehydrogenase; 3-oxo-5alpha-steroid:(acceptor) delta4-oxidoreductase; 3-oxo-5alpha-steroid:acceptor delta4-oxidoreductase; 3-oxosteroid delta4-dehydrogenase; 4-ene-3-ketosteroid-5alpha-oxidoreductase; 5alpha-reductase; delta4-3-keto steroid 5alpha-reductase; delta4-3-ketosteroid5alpha-oxidoreductase; delta4-3-oxo steroid reductase; delta4-3-oxosteroid-5alpha-reductase; delta4-5alpha-dehydrogenase; steroid 5alpha-reductase; steroid delta4-5alpha-reductase; testosterone 5alpha-reductase; 1.3.99.5-RXN.e; 3-oxo-5alpha-steroid 4-dehydrogenase (acceptor)
EC numbers: 1.3.99.5 (3-oxo-5alpha-steroid 4-dehydrogenase (acceptor))
Source identifiers: MetaCyc RXN-13682, ModelSEED rxn17238, ModelSEED rxn37892
MetaNetX MNXR118243
